Reduction, 17beta-estradiol synthesis by ovarian granulosa cells leads to Reduction, Vitellogenin synthesis in liver
Key event relationship 3326, AOP-Wiki
Upstream event: Reduction, 17beta-estradiol synthesis by ovarian granulosa cells
Downstream event: Reduction, Vitellogenin synthesis in liver

Part of:
- Oxidative Stress in the Fish Ovary Leads to Reproductive Impairment via Reduced Vitellogenin Production (AOP 540)